Pathway figure: Key players in the mammalian autophagy pathway discussed in this review
Paper: mTOR Pathways in Cancer and Autophagy. Mathieu Paquette, et al. Cancers (Basel). 2018 Jan;10(1):18. PMC5789368, Figure 1
Candidate Homo sapiens genes, from OCR of the figure and alias matching: TSC1, RHEB, ATG13, ULK1, TFEB, ATG14

Caption: Schematic of key players in the mammalian autophagy pathway discussed in this review. The mechanistic target of rapamycin (mTORC1) is the major control complex for autophagy. A diverse range of signals, such as growth factors and amino acids, regulates mTORC1 by inhibiting the Tuberous sclerosis complex 1 and 2 (TSC1/2), thereby alleviating the inhibitory effect of TSC1/2 on the Ras homolog enriched in the brain (Rheb), which subsequently activates mTORC1. The AMP-activated protein kinase (AMPK) also inhibits mTORC1 via inhibition of the Regulatory associated protein of mTOR (Raptor). mTORC1 is tethered to the lysosomal surface via the Ras-related GTPases (Rags), which activity is regulated by the amino acid sensing of the the vacuolar H+-adenosine triphosphatase ATPase (v-ATPase) and the Proton-assisted amino acid transporter 1 (PAT1). Conversion of GTP-GDP is performed by the GTPase-activating proteins/ Guanine-exchange factor (GAP/GEF) activity of Folliculin (FLCN) and Ragulator. Under nutrient-rich conditions, mTORC1 suppresses autophagy by mediating phosphorylation-dependent inhibition of Unc-51 like autophagy activating kinase (ULK1) and the Transcription factor EB/E3 (TFEB/TFE3). Under starvation, ULK1 activation promotes autophagy initiation and autophagosome maturation, and TFEB/TFE3 promote transcription of genes regulating autophagy and lysosomal biogenesis.
